Reaction catalysed:
- [mycoredoxin]-L-dithiol + a hydroperoxide = [mycoredoxin]-L-disulfide + an alcohol + H2O
Rhea reactions: [mycoredoxin]-L-dithiol + a hydroperoxide = [mycoredoxin]-L-disulfide + an alcohol + H2O (RHEA:62640)

Swiss-Prot proteins (3 in 3 organisms):
- Mycobacterium bovis (strain ATCC BAA-935 / AF2122/97): ahpE (P65689)
- Mycobacterium tuberculosis (strain ATCC 25618 / H37Rv): ahpE (P9WIE3)
- Mycobacterium tuberculosis (strain CDC 1551 / Oshkosh): ahpE (P9WIE2)

This is EC 1.11.1.29, mycoredoxin-dependent peroxiredoxin.
Class: Oxidoreductases (EC 1.-.-.-) > Acting on a peroxide as acceptor (EC 1.11.-.-) > Peroxidases (EC 1.11.1.-)
Comments:
- Peroxiredoxins (Prxs) are a ubiquitous family of antioxidant proteins.
- They can be divided into three classes: typical 2-Cys, atypical 2-Cys and 1-Cys peroxiredoxins.
- The peroxidase reaction comprises two steps centered around a redox-active cysteine called the peroxidatic cysteine.
- All three peroxiredoxin classes have the first step in common, in which the peroxidatic cysteine attacks the peroxide substrate and is oxidized to S-hydroxycysteine (a sulfenic acid).
- The second step of the peroxidase reaction, the regeneration of cysteine from S-hydroxycysteine, distinguishes the three peroxiredoxin classes.
- For typical 2-Cys Prxs, in the second step, the peroxidatic S-hydroxycysteine from one subunit is attacked by the 'resolving' cysteine located in the C-terminus of the second subunit, to form an intersubunit disulfide bond, which is then reduced by one of several cell-specific thiol-containing reductants completing the catalytic cycle.
- In the atypical 2-Cys Prxs, both the peroxidatic cysteine and its resolving cysteine are in the same polypeptide, so their reaction forms an intrachain disulfide bond.
- The 1-Cys Prxs conserve only the peroxidatic cysteine, so its regeneration involves direct interaction with a reductant molecule.
- Mycoredoxin-dependent enzymes are found in Mycobacteria.
- Following the reduction of the substrate, the sulfenic acid derivative of the peroxidatic cysteine forms a protein mixed disulfide with the N-terminal cysteine of mycoredoxin, which is then reduced by the C-terminal cysteine of mycoredoxin, restoring the peroxiredoxin to active state and resulting in an intra-protein disulfide in mycoredoxin.
- The disulfide is eventually reduced by mycothiol.
- Formerly EC 1.11.1.15.
